Organism: Ruthia magnifica subsp. Calyptogena magnifica

Sub-pathway: isopentenyl diphosphate from 1-deoxy-D-xylulose 5-phosphate
Step 1 of 6: 1-deoxy-D-xylulose 5-phosphate reductoisomerase, gene dxr (Rmag_0025), UniProt A1AV71, EC 1.1.1.267
  1-deoxy-D-xylulose 5-phosphate + NADPH + H(+) => 2-C-methyl-D-erythritol 4-phosphate + NADP(+) [RHEA:13717]
  Cofactors: Mg(2+), Mn(2+)
  Function: Catalyzes the NADPH-dependent rearrangement and reduction of 1-deoxy-D-xylulose-5-phosphate (DXP) to 2-C-methyl-D-erythritol 4-phosphate (MEP).
  Evidence for the pathway: by sequence model
Step 2 of 6: 2-C-methyl-D-erythritol 4-phosphate cytidylyltransferase, gene ispD (Rmag_0755), UniProt A1AX25, EC 2.7.7.60
  2-C-methyl-D-erythritol 4-phosphate + CTP + H(+) = 4-CDP-2-C-methyl-D-erythritol + diphosphate [RHEA:13429]
  Function: Catalyzes the formation of 4-diphosphocytidyl-2-C-methyl-D-erythritol from CTP and 2-C-methyl-D-erythritol 4-phosphate (MEP).
  Evidence for the pathway: by sequence model
Step 3 of 6: 4-diphosphocytidyl-2-C-methyl-D-erythritol kinase, gene ispE (Rmag_0110), UniProt A1AVE9, EC 2.7.1.148
  4-CDP-2-C-methyl-D-erythritol + ATP = 4-CDP-2-C-methyl-D-erythritol 2-phosphate + ADP + H(+) [RHEA:18437]
  Evidence for the pathway: by sequence model
Step 5 of 6: 4-hydroxy-3-methylbut-2-en-1-yl diphosphate synthase (flavodoxin), gene ispG (Rmag_0384), UniProt A1AW46, EC 1.17.7.3
  (2E)-4-hydroxy-3-methylbut-2-enyl diphosphate + oxidized [flavodoxin] + H2O + 2 H(+) = 2-C-methyl-D-erythritol 2,4-cyclic diphosphate + reduced [flavodoxin] [RHEA:43604]
  Cofactors: [4Fe-4S] cluster
  Evidence for the pathway: by sequence model
Step 6 of 6: 4-hydroxy-3-methylbut-2-enyl diphosphate reductase, gene ispH (Rmag_1023), UniProt A1AXS1, EC 1.17.7.4
  isopentenyl diphosphate + 2 oxidized [2Fe-2S]-[ferredoxin] + H2O = (2E)-4-hydroxy-3-methylbut-2-enyl diphosphate + 2 reduced [2Fe-2S]-[ferredoxin] + 2 H(+) [RHEA:24488]
  dimethylallyl diphosphate + 2 oxidized [2Fe-2S]-[ferredoxin] + H2O = (2E)-4-hydroxy-3-methylbut-2-enyl diphosphate + 2 reduced [2Fe-2S]-[ferredoxin] + 2 H(+) [RHEA:24825]
  Cofactors: [4Fe-4S] cluster
  Evidence for the pathway: by sequence model

Pathway: isopentenyl diphosphate biosynthesis via DXP pathway (isoprenoid biosynthesis) in Ruthia magnifica subsp. Calyptogena magnifica.
